MNXR123544: trans-delta2-cis,cis-delta13,25-C44:3-[acyl-carrier protein] reductase

Reaction: NADH (MNXM10) + O-[S-(2E,13Z,25Z-tetratetracontatrienoylpantetheine)-4'-phosphoryl]-L-serine residue (MNXM13107) + H(+) (MNXM1) = O-[S-(13Z,25Z-tetratetracontadienoylpantetheine)-4'-phosphoryl]-L-serine residue (MNXM11020) + NAD(+) (MNXM8)
Mass and charge balanced.
EC numbers: 1.3.1.10 (enoyl-[acyl-carrier-protein] reductase (NADPH, Si-specific)); 1.3.1.118 (meromycolic acid enoyl-[acyl-carrier-protein] reductase)

The same reaction in each source database:
- MetaCyc RXN1G-337 (trans-delta2-cis,cis-delta13,25-C44:3-[acyl-carrier protein] reductase): a cis,cis-delta13,25-C44:2-[acp] + NAD+ <= a trans-delta2-cis,cis-delta13,25-C44:3-[acp] + NADH + H+
- ModelSEED rxn26628 (trans-delta2-cis,cis-delta13,25-C44:3-[acyl-carrier protein] reductase (NADPH, B-specific); RXN1G-337.c; trans-delta2-cis,cis-delta13,25-C44:3-[acyl-carrier protein] reductase): NADH + H+ + a trans-delta2-cis,cis-delta13,25-C44:3-[acp] = NAD + a cis,cis-delta13,25-C44:2-[acp]
- ModelSEED rxn38610 (trans-delta2-cis,cis-delta13,25-C44:3-[acyl-carrier protein] reductase (NADPH, B-specific); RXN1G-337.d; trans-delta2-cis,cis-delta13,25-C44:3-[acyl-carrier protein] reductase): NADH + H+ + a trans-delta2-cis,cis-delta13,25-C44:3-[acp] = NAD + a cis,cis-delta13,25-C44:2-[acp]
